BDGT-2 (cpd47632) in ModelSEED biochemistry

formula C87H170O6, charge 0, mass 1312.296; SMILES CC1OCC[C@H](C)CCCC2CCC(C2)[C@H](C)CCC[C@H](C)CC[C@@H](C)CCC[C@@H](C)CCC[C@@H](C)CCC[C@@H](C)CCO[C@H](CO)COCC[C@H](C)CCCC2CCC(C2)[C@H](C)CCC[C@H](C)CC[C@@H](C)CCC[C@@H](C)CCC[C@@H](C)CCC[C@@H](C)CCO[C@@H]1CO; InChIKey SPYIJEVYTDAAEQ-FMVBMCQHSA-N

MetaCyc CPD-25333

Formed in:
- S-Adenosyl-L-methionine + GDGT-2 <=> S-Adenosyl-homocysteine + H+ + BDGT-2 (rxn57303)
Consumed in:
- S-Adenosyl-L-methionine + BDGT-2 <=> S-Adenosyl-homocysteine + H+ + PDGT-2 (rxn59045)